One subsystem of rhto, a genome-scale metabolic model of Rhodotorula toruloides: 279 reactions and 30 genes (part 1 of 3).

1. aldehyde dehydrogenase (2-methylbutanol, NADP), EC 1.1.1.-, 1.1.1.2
   2-methylbutanal + H+ + NADPH -> 2-methylbutanol + NADP(+)  (cytoplasm)
   Genes: RHTO_00641 or RHTO_01922 or RHTO_01930 or RHTO_03963 or RHTO_06555 or RHTO_07249 or RHTO_07889
   Note: Included by getModelFromHomology

2. aldehyde dehydrogenase (acetaldehyde, NADP), EC 1.2.1.4
   acetaldehyde + H2O + NADP(+) -> acetate + 2 H+ + NADPH  (cytoplasm)
   Genes: RHTO_04310 or RHTO_04425 or RHTO_05838
   Note: Included by getModelFromHomology

3. aldehyde dehydrogenase (indole-3-acetaldehyde, NADP), EC 1.2.1.4
   H2O + indol-3-ylacetaldehyde + NADP(+) -> 2 H+ + indole-3-acetate + NADPH  (cytoplasm)
   Genes: RHTO_04310 or RHTO_04425 or RHTO_05838
   Note: Included by getModelFromHomology

4. glycerol dehydrogenase (NADP-dependent), EC 1.1.1.156
   glycerol + NADP(+) -> glycerone + H+ + NADPH  (cytoplasm)
   Genes: RHTO_00641 or RHTO_03032 or RHTO_03963 or RHTO_06555 or RHTO_07387
   Note: Included by getModelFromHomology

5. dihydroxyacetone kinase, EC 2.7.1.28, 2.7.1.29
   ATP + glycerone -> ADP + dihydroxyacetone phosphate + H+  (cytoplasm)
   Genes: RHTO_04669
   Note: Included by getModelFromHomology

6. aldehyde dehydrogenase (2-phenylethanol, NADP), EC 1.1.1.2
   H+ + NADPH + phenylacetaldehyde -> 2-phenylethanol + NADP(+)  (cytoplasm)
   Genes: RHTO_01922 or RHTO_01930 or RHTO_07249 or RHTO_07889
   Note: Included by getModelFromHomology

7. aldehyde dehydrogenase (acetylaldehyde, NAD), EC 1.2.1.5
   acetaldehyde + H2O + NAD -> acetate + 2 H+ + NADH  (mitochondrion)
   Genes: RHTO_02062 or RHTO_04310 or RHTO_04425 or RHTO_05838
   Note: Included by getModelFromHomology

8. aldehyde dehydrogenase (acetylaldehyde, NADP), EC 1.2.1.5
   acetaldehyde + H2O + NADP(+) -> acetate + 2 H+ + NADPH  (mitochondrion)
   Genes: RHTO_02062 or RHTO_04310 or RHTO_04425 or RHTO_05838
   Note: Included by getModelFromHomology

9. aldehyde dehydrogenase (indole-3-acetaldehyde, NAD), EC 1.2.1.5
   H2O + indol-3-ylacetaldehyde + NAD -> 2 H+ + indole-3-acetate + NADH  (mitochondrion)
   Genes: RHTO_02062 or RHTO_04310 or RHTO_04425 or RHTO_05838
   Note: Included by getModelFromHomology

10. aldehyde dehydrogenase (indole-3-acetaldehyde, NADP), EC 1.2.1.5
   H2O + indol-3-ylacetaldehyde + NADP(+) -> 2 H+ + indole-3-acetate + NADPH  (mitochondrion)
   Genes: RHTO_02062 or RHTO_04310 or RHTO_04425 or RHTO_05838
   Note: Included by getModelFromHomology

11. aldehyde dehydrogenase (isoamyl alcohol, NADP), EC 1.1.1.2
   3-methylbutanal + H+ + NADPH -> isoamylol + NADP(+)  (cytoplasm)
   Genes: RHTO_01922 or RHTO_01930 or RHTO_07249 or RHTO_07889
   Note: Included by getModelFromHomology

12. aldehyde dehydrogenase (isobutyl alcohol, NADP), EC 1.1.1.2
   H+ + isobutyraldehyde + NADPH -> isobutanol + NADP(+)  (cytoplasm)
   Genes: RHTO_01922 or RHTO_01930 or RHTO_07249 or RHTO_07889
   Note: Included by getModelFromHomology

13. Aminobutyraldehyde dehydrogenase, EC 1.2.1.5
   4-aminobutanal + H2O + NAD -> gamma-aminobutyrate + 2 H+ + NADH  (mitochondrion)
   Genes: RHTO_02062 or RHTO_04310 or RHTO_04425 or RHTO_05838
   Note: Included by getModelFromHomology

14. glycerol-3-phosphate acyltransferase (16:0), ER membrane, EC 2.3.1.15, 2.3.1.42
   palmitoyl-CoA + glycerol 3-phosphate -> CoA + 1-acyl-sn-glycerol 3-phosphate (16:0)  (endoplasmic reticulum membrane)
   Genes: RHTO_03058
   Note: Included by getModelFromHomology

15. 1-acyl-sn-glycerol-3-phosphate acyltransferase (1-16:0, 2-16:1), ER membrane, EC 2.3.1.23, 2.3.1.51
   palmitoleoyl-CoA(4-) + 1-acyl-sn-glycerol 3-phosphate (16:0) -> CoA + phosphatidate (1-16:0, 2-16:1)  (endoplasmic reticulum membrane)
   Genes: RHTO_05332
   Note: Included by getModelFromHomology

16. PA phosphatase (1-16:0, 2-16:1), ER membrane, EC 3.1.3.4
   H2O + phosphatidate (1-16:0, 2-16:1) -> phosphate + diglyceride (1-16:0, 2-16:1)  (endoplasmic reticulum membrane)
   Genes: RHTO_04894
   Note: Included by getModelFromHomology

17. diacylglycerol acyltransferase (1-16:0, 2-16:1, 3-16:0), ER membrane, EC 2.3.1.20, 2.3.1.22, 2.3.1.26
   palmitoyl-CoA + diglyceride (1-16:0, 2-16:1) -> CoA + triglyceride (1-16:0, 2-16:1, 3-16:0)  (endoplasmic reticulum membrane)
   Genes: RHTO0S_04e04720g or RHTO_00726 or RHTO_01962
   Note: Included by getModelFromHomology

18. diacylglycerol acyltransferase (1-16:0, 2-16:1, 3-16:1), ER membrane, EC 2.3.1.20, 2.3.1.22, 2.3.1.26
   palmitoleoyl-CoA(4-) + diglyceride (1-16:0, 2-16:1) -> CoA + triglyceride (1-16:0, 2-16:1, 3-16:1)  (endoplasmic reticulum membrane)
   Genes: RHTO0S_04e04720g or RHTO_00726 or RHTO_01962
   Note: Included by getModelFromHomology

19. PE (1-16:0, 2-16:1) diacylglycerol (1-16:0, 2-16:1) acyltransferase, ER membrane, EC 2.3.1.158
   diglyceride (1-16:0, 2-16:1) + phosphatidylethanolamine (1-16:0, 2-16:1) <-> triglyceride (1-16:0, 2-16:1, 3-16:1) + 1-acylglycerophosphoethanolamine (16:0)  (endoplasmic reticulum membrane)
   Genes: RHTO_01945
   Note: Included by getModelFromHomology

20. PE (1-16:1, 2-16:1) diacylglycerol (1-16:0, 2-16:1) acyltransferase, ER membrane, EC 2.3.1.158
   diglyceride (1-16:0, 2-16:1) + phosphatidylethanolamine (1-16:1, 2-16:1) <-> triglyceride (1-16:0, 2-16:1, 3-16:1) + 1-acylglycerophosphoethanolamine (16:1)  (endoplasmic reticulum membrane)
   Genes: RHTO_01945
   Note: Included by getModelFromHomology

21. PE (1-18:0, 2-16:1) diacylglycerol (1-16:0, 2-16:1) acyltransferase, ER membrane, EC 2.3.1.158
   diglyceride (1-16:0, 2-16:1) + phosphatidylethanolamine (1-18:0, 2-16:1) <-> triglyceride (1-16:0, 2-16:1, 3-16:1) + 1-acylglycerophosphoethanolamine (18:0)  (endoplasmic reticulum membrane)
   Genes: RHTO_01945
   Note: Included by getModelFromHomology

22. PE (1-18:1, 2-16:1) diacylglycerol (1-16:0, 2-16:1) acyltransferase, ER membrane, EC 2.3.1.158
   diglyceride (1-16:0, 2-16:1) + phosphatidylethanolamine (1-18:1, 2-16:1) <-> triglyceride (1-16:0, 2-16:1, 3-16:1) + 1-acylglycerophosphoethanolamine (18:1)  (endoplasmic reticulum membrane)
   Genes: RHTO_01945
   Note: Included by getModelFromHomology

23. PC (1-16:0, 2-16:1) diacylglycerol (1-16:0, 2-16:1) acyltransferase, ER membrane, EC 2.3.1.158
   diglyceride (1-16:0, 2-16:1) + phosphatidylcholine (1-16:0, 2-16:1) <-> triglyceride (1-16:0, 2-16:1, 3-16:1) + 1-acylglycerophosphocholine (16:0)  (endoplasmic reticulum membrane)
   Genes: RHTO_01945
   Note: Included by getModelFromHomology

24. PC (1-16:1, 2-16:1) diacylglycerol (1-16:0, 2-16:1) acyltransferase, ER membrane, EC 2.3.1.158
   diglyceride (1-16:0, 2-16:1) + phosphatidylcholine (1-16:1, 2-16:1) <-> triglyceride (1-16:0, 2-16:1, 3-16:1) + 1-acylglycerophosphocholine (16:1)  (endoplasmic reticulum membrane)
   Genes: RHTO_01945
   Note: Included by getModelFromHomology

25. PC (1-18:0, 2-16:1) diacylglycerol (1-16:0, 2-16:1) acyltransferase, ER membrane, EC 2.3.1.158
   diglyceride (1-16:0, 2-16:1) + phosphatidylcholine (1-18:0, 2-16:1) <-> triglyceride (1-16:0, 2-16:1, 3-16:1) + 1-acylglycerophosphocholine (18:0)  (endoplasmic reticulum membrane)
   Genes: RHTO_01945
   Note: Included by getModelFromHomology

26. PC (1-18:1, 2-16:1) diacylglycerol (1-16:0, 2-16:1) acyltransferase, ER membrane, EC 2.3.1.158
   diglyceride (1-16:0, 2-16:1) + phosphatidylcholine (1-18:1, 2-16:1) <-> triglyceride (1-16:0, 2-16:1, 3-16:1) + 1-acylglycerophosphocholine (18:1)  (endoplasmic reticulum membrane)
   Genes: RHTO_01945
   Note: Included by getModelFromHomology

27. PC (1-18:1, 2-18:1) diacylglycerol (1-16:0, 2-16:1) acyltransferase, ER membrane, EC 2.3.1.158
   diglyceride (1-16:0, 2-16:1) + phosphatidylcholine (1-18:1, 2-18:1) <-> triglyceride (1-16:0, 2-16:1, 3-18:1) + 1-acylglycerophosphocholine (18:1)  (endoplasmic reticulum membrane)
   Genes: RHTO_01945
   Note: Included by getModelFromHomology

28. PE (1-16:0, 2-18:1) diacylglycerol (1-16:0, 2-16:1) acyltransferase, ER membrane, EC 2.3.1.158
   diglyceride (1-16:0, 2-16:1) + phosphatidylethanolamine (1-16:0, 2-18:1) <-> triglyceride (1-16:0, 2-16:1, 3-18:1) + 1-acylglycerophosphoethanolamine (16:0)  (endoplasmic reticulum membrane)
   Genes: RHTO_01945
   Note: Included by getModelFromHomology

29. PE (1-16:1, 2-18:1) diacylglycerol (1-16:0, 2-16:1) acyltransferase, ER membrane, EC 2.3.1.158
   diglyceride (1-16:0, 2-16:1) + phosphatidylethanolamine (1-16:1, 2-18:1) <-> triglyceride (1-16:0, 2-16:1, 3-18:1) + 1-acylglycerophosphoethanolamine (16:1)  (endoplasmic reticulum membrane)
   Genes: RHTO_01945
   Note: Included by getModelFromHomology

30. PE (1-18:0, 2-18:1) diacylglycerol (1-16:0, 2-16:1) acyltransferase, ER membrane, EC 2.3.1.158
   diglyceride (1-16:0, 2-16:1) + phosphatidylethanolamine (1-18:0, 2-18:1) <-> triglyceride (1-16:0, 2-16:1, 3-18:1) + 1-acylglycerophosphoethanolamine (18:0)  (endoplasmic reticulum membrane)
   Genes: RHTO_01945
   Note: Included by getModelFromHomology

31. PE (1-18:1, 2-18:1) diacylglycerol (1-16:0, 2-16:1) acyltransferase, ER membrane, EC 2.3.1.158
   diglyceride (1-16:0, 2-16:1) + phosphatidylethanolamine (1-18:1, 2-18:1) <-> triglyceride (1-16:0, 2-16:1, 3-18:1) + 1-acylglycerophosphoethanolamine (18:1)  (endoplasmic reticulum membrane)
   Genes: RHTO_01945
   Note: Included by getModelFromHomology

32. PC (1-16:0, 2-18:1) diacylglycerol (1-16:0, 2-16:1) acyltransferase, ER membrane, EC 2.3.1.158
   diglyceride (1-16:0, 2-16:1) + phosphatidylcholine (1-16:0, 2-18:1) <-> triglyceride (1-16:0, 2-16:1, 3-18:1) + 1-acylglycerophosphocholine (16:0)  (endoplasmic reticulum membrane)
   Genes: RHTO_01945
   Note: Included by getModelFromHomology

33. PC (1-16:1, 2-18:1) diacylglycerol (1-16:0, 2-16:1) acyltransferase, ER membrane, EC 2.3.1.158
   diglyceride (1-16:0, 2-16:1) + phosphatidylcholine (1-16:1, 2-18:1) <-> triglyceride (1-16:0, 2-16:1, 3-18:1) + 1-acylglycerophosphocholine (16:1)  (endoplasmic reticulum membrane)
   Genes: RHTO_01945
   Note: Included by getModelFromHomology

34. PC (1-18:0, 2-18:1) diacylglycerol (1-16:0, 2-16:1) acyltransferase, ER membrane, EC 2.3.1.158
   diglyceride (1-16:0, 2-16:1) + phosphatidylcholine (1-18:0, 2-18:1) <-> triglyceride (1-16:0, 2-16:1, 3-18:1) + 1-acylglycerophosphocholine (18:0)  (endoplasmic reticulum membrane)
   Genes: RHTO_01945
   Note: Included by getModelFromHomology

35. PC (1-18:0, 2-16:1) diacylglycerol (1-16:1, 2-16:1) acyltransferase, ER membrane, EC 2.3.1.158
   diglyceride (1-16:1, 2-16:1) + phosphatidylcholine (1-18:0, 2-16:1) <-> triglyceride (1-16:1, 2-16:1, 3-16:1) + 1-acylglycerophosphocholine (18:0)  (endoplasmic reticulum membrane)
   Genes: RHTO_01945
   Note: Included by getModelFromHomology

36. PE (1-16:0, 2-16:1) diacylglycerol (1-16:1, 2-16:1) acyltransferase, ER membrane, EC 2.3.1.158
   diglyceride (1-16:1, 2-16:1) + phosphatidylethanolamine (1-16:0, 2-16:1) <-> triglyceride (1-16:1, 2-16:1, 3-16:1) + 1-acylglycerophosphoethanolamine (16:0)  (endoplasmic reticulum membrane)
   Genes: RHTO_01945
   Note: Included by getModelFromHomology

37. PE (1-16:1, 2-16:1) diacylglycerol (1-16:1, 2-16:1) acyltransferase, ER membrane, EC 2.3.1.158
   diglyceride (1-16:1, 2-16:1) + phosphatidylethanolamine (1-16:1, 2-16:1) <-> triglyceride (1-16:1, 2-16:1, 3-16:1) + 1-acylglycerophosphoethanolamine (16:1)  (endoplasmic reticulum membrane)
   Genes: RHTO_01945
   Note: Included by getModelFromHomology

38. PE (1-18:0, 2-16:1) diacylglycerol (1-16:1, 2-16:1) acyltransferase, ER membrane, EC 2.3.1.158
   diglyceride (1-16:1, 2-16:1) + phosphatidylethanolamine (1-18:0, 2-16:1) <-> triglyceride (1-16:1, 2-16:1, 3-16:1) + 1-acylglycerophosphoethanolamine (18:0)  (endoplasmic reticulum membrane)
   Genes: RHTO_01945
   Note: Included by getModelFromHomology

39. PE (1-18:1, 2-16:1) diacylglycerol (1-16:1, 2-16:1) acyltransferase, ER membrane, EC 2.3.1.158
   diglyceride (1-16:1, 2-16:1) + phosphatidylethanolamine (1-18:1, 2-16:1) <-> triglyceride (1-16:1, 2-16:1, 3-16:1) + 1-acylglycerophosphoethanolamine (18:1)  (endoplasmic reticulum membrane)
   Genes: RHTO_01945
   Note: Included by getModelFromHomology

40. PC (1-16:0, 2-16:1) diacylglycerol (1-16:1, 2-16:1) acyltransferase, ER membrane, EC 2.3.1.158
   diglyceride (1-16:1, 2-16:1) + phosphatidylcholine (1-16:0, 2-16:1) <-> triglyceride (1-16:1, 2-16:1, 3-16:1) + 1-acylglycerophosphocholine (16:0)  (endoplasmic reticulum membrane)
   Genes: RHTO_01945
   Note: Included by getModelFromHomology

41. PC (1-16:1, 2-16:1) diacylglycerol (1-16:1, 2-16:1) acyltransferase, ER membrane, EC 2.3.1.158
   diglyceride (1-16:1, 2-16:1) + phosphatidylcholine (1-16:1, 2-16:1) <-> triglyceride (1-16:1, 2-16:1, 3-16:1) + 1-acylglycerophosphocholine (16:1)  (endoplasmic reticulum membrane)
   Genes: RHTO_01945
   Note: Included by getModelFromHomology

42. PC (1-18:1, 2-16:1) diacylglycerol (1-16:1, 2-16:1) acyltransferase, ER membrane, EC 2.3.1.158
   diglyceride (1-16:1, 2-16:1) + phosphatidylcholine (1-18:1, 2-16:1) <-> triglyceride (1-16:1, 2-16:1, 3-16:1) + 1-acylglycerophosphocholine (18:1)  (endoplasmic reticulum membrane)
   Genes: RHTO_01945
   Note: Included by getModelFromHomology

43. PC (1-18:1, 2-18:1) diacylglycerol (1-16:1, 2-16:1) acyltransferase, ER membrane, EC 2.3.1.158
   diglyceride (1-16:1, 2-16:1) + phosphatidylcholine (1-18:1, 2-18:1) <-> triglyceride (1-16:1, 2-16:1, 3-18:1) + 1-acylglycerophosphocholine (18:1)  (endoplasmic reticulum membrane)
   Genes: RHTO_01945
   Note: Included by getModelFromHomology

44. PE (1-16:0, 2-18:1) diacylglycerol (1-16:1, 2-16:1) acyltransferase, ER membrane, EC 2.3.1.158
   diglyceride (1-16:1, 2-16:1) + phosphatidylethanolamine (1-16:0, 2-18:1) <-> triglyceride (1-16:1, 2-16:1, 3-18:1) + 1-acylglycerophosphoethanolamine (16:0)  (endoplasmic reticulum membrane)
   Genes: RHTO_01945
   Note: Included by getModelFromHomology

45. PE (1-16:1, 2-18:1) diacylglycerol (1-16:1, 2-16:1) acyltransferase, ER membrane, EC 2.3.1.158
   diglyceride (1-16:1, 2-16:1) + phosphatidylethanolamine (1-16:1, 2-18:1) <-> triglyceride (1-16:1, 2-16:1, 3-18:1) + 1-acylglycerophosphoethanolamine (16:1)  (endoplasmic reticulum membrane)
   Genes: RHTO_01945
   Note: Included by getModelFromHomology

46. PE (1-18:0, 2-18:1) diacylglycerol (1-16:1, 2-16:1) acyltransferase, ER membrane, EC 2.3.1.158
   diglyceride (1-16:1, 2-16:1) + phosphatidylethanolamine (1-18:0, 2-18:1) <-> triglyceride (1-16:1, 2-16:1, 3-18:1) + 1-acylglycerophosphoethanolamine (18:0)  (endoplasmic reticulum membrane)
   Genes: RHTO_01945
   Note: Included by getModelFromHomology

47. PE (1-18:1, 2-18:1) diacylglycerol (1-16:1, 2-16:1) acyltransferase, ER membrane, EC 2.3.1.158
   diglyceride (1-16:1, 2-16:1) + phosphatidylethanolamine (1-18:1, 2-18:1) <-> triglyceride (1-16:1, 2-16:1, 3-18:1) + 1-acylglycerophosphoethanolamine (18:1)  (endoplasmic reticulum membrane)
   Genes: RHTO_01945
   Note: Included by getModelFromHomology

48. PC (1-16:0, 2-18:1) diacylglycerol (1-16:1, 2-16:1) acyltransferase, ER membrane, EC 2.3.1.158
   diglyceride (1-16:1, 2-16:1) + phosphatidylcholine (1-16:0, 2-18:1) <-> triglyceride (1-16:1, 2-16:1, 3-18:1) + 1-acylglycerophosphocholine (16:0)  (endoplasmic reticulum membrane)
   Genes: RHTO_01945
   Note: Included by getModelFromHomology

49. PC (1-16:1, 2-18:1) diacylglycerol (1-16:1, 2-16:1) acyltransferase, ER membrane, EC 2.3.1.158
   diglyceride (1-16:1, 2-16:1) + phosphatidylcholine (1-16:1, 2-18:1) <-> triglyceride (1-16:1, 2-16:1, 3-18:1) + 1-acylglycerophosphocholine (16:1)  (endoplasmic reticulum membrane)
   Genes: RHTO_01945
   Note: Included by getModelFromHomology

50. PC (1-18:0, 2-18:1) diacylglycerol (1-16:1, 2-16:1) acyltransferase, ER membrane, EC 2.3.1.158
   diglyceride (1-16:1, 2-16:1) + phosphatidylcholine (1-18:0, 2-18:1) <-> triglyceride (1-16:1, 2-16:1, 3-18:1) + 1-acylglycerophosphocholine (18:0)  (endoplasmic reticulum membrane)
   Genes: RHTO_01945
   Note: Included by getModelFromHomology

51. PC (1-18:0, 2-16:1) diacylglycerol (1-18:0, 2-16:1) acyltransferase, ER membrane, EC 2.3.1.158
   diglyceride (1-18:0, 2-16:1) + phosphatidylcholine (1-18:0, 2-16:1) <-> triglyceride (1-18:0, 2-16:1, 3-16:1) + 1-acylglycerophosphocholine (18:0)  (endoplasmic reticulum membrane)
   Genes: RHTO_01945
   Note: Included by getModelFromHomology

52. PE (1-16:0, 2-16:1) diacylglycerol (1-18:0, 2-16:1) acyltransferase, ER membrane, EC 2.3.1.158
   diglyceride (1-18:0, 2-16:1) + phosphatidylethanolamine (1-16:0, 2-16:1) <-> triglyceride (1-18:0, 2-16:1, 3-16:1) + 1-acylglycerophosphoethanolamine (16:0)  (endoplasmic reticulum membrane)
   Genes: RHTO_01945
   Note: Included by getModelFromHomology

53. PE (1-16:1, 2-16:1) diacylglycerol (1-18:0, 2-16:1) acyltransferase, ER membrane, EC 2.3.1.158
   diglyceride (1-18:0, 2-16:1) + phosphatidylethanolamine (1-16:1, 2-16:1) <-> triglyceride (1-18:0, 2-16:1, 3-16:1) + 1-acylglycerophosphoethanolamine (16:1)  (endoplasmic reticulum membrane)
   Genes: RHTO_01945
   Note: Included by getModelFromHomology

54. PE (1-18:0, 2-16:1) diacylglycerol (1-18:0, 2-16:1) acyltransferase, ER membrane, EC 2.3.1.158
   diglyceride (1-18:0, 2-16:1) + phosphatidylethanolamine (1-18:0, 2-16:1) <-> triglyceride (1-18:0, 2-16:1, 3-16:1) + 1-acylglycerophosphoethanolamine (18:0)  (endoplasmic reticulum membrane)
   Genes: RHTO_01945
   Note: Included by getModelFromHomology

55. PE (1-18:1, 2-16:1) diacylglycerol (1-18:0, 2-16:1) acyltransferase, ER membrane, EC 2.3.1.158
   diglyceride (1-18:0, 2-16:1) + phosphatidylethanolamine (1-18:1, 2-16:1) <-> triglyceride (1-18:0, 2-16:1, 3-16:1) + 1-acylglycerophosphoethanolamine (18:1)  (endoplasmic reticulum membrane)
   Genes: RHTO_01945
   Note: Included by getModelFromHomology

56. PC (1-16:0, 2-16:1) diacylglycerol (1-18:0, 2-16:1) acyltransferase, ER membrane, EC 2.3.1.158
   diglyceride (1-18:0, 2-16:1) + phosphatidylcholine (1-16:0, 2-16:1) <-> triglyceride (1-18:0, 2-16:1, 3-16:1) + 1-acylglycerophosphocholine (16:0)  (endoplasmic reticulum membrane)
   Genes: RHTO_01945
   Note: Included by getModelFromHomology

57. PC (1-16:1, 2-16:1) diacylglycerol (1-18:0, 2-16:1) acyltransferase, ER membrane, EC 2.3.1.158
   diglyceride (1-18:0, 2-16:1) + phosphatidylcholine (1-16:1, 2-16:1) <-> triglyceride (1-18:0, 2-16:1, 3-16:1) + 1-acylglycerophosphocholine (16:1)  (endoplasmic reticulum membrane)
   Genes: RHTO_01945
   Note: Included by getModelFromHomology

58. PC (1-18:1, 2-16:1) diacylglycerol (1-18:0, 2-16:1) acyltransferase, ER membrane, EC 2.3.1.158
   diglyceride (1-18:0, 2-16:1) + phosphatidylcholine (1-18:1, 2-16:1) <-> triglyceride (1-18:0, 2-16:1, 3-16:1) + 1-acylglycerophosphocholine (18:1)  (endoplasmic reticulum membrane)
   Genes: RHTO_01945
   Note: Included by getModelFromHomology

59. PC (1-18:1, 2-18:1) diacylglycerol (1-18:0, 2-16:1) acyltransferase, ER membrane, EC 2.3.1.158
   diglyceride (1-18:0, 2-16:1) + phosphatidylcholine (1-18:1, 2-18:1) <-> triglyceride (1-18:0, 2-16:1, 3-18:1) + 1-acylglycerophosphocholine (18:1)  (endoplasmic reticulum membrane)
   Genes: RHTO_01945
   Note: Included by getModelFromHomology

60. PE (1-16:0, 2-18:1) diacylglycerol (1-18:0, 2-16:1) acyltransferase, ER membrane, EC 2.3.1.158
   diglyceride (1-18:0, 2-16:1) + phosphatidylethanolamine (1-16:0, 2-18:1) <-> triglyceride (1-18:0, 2-16:1, 3-18:1) + 1-acylglycerophosphoethanolamine (16:0)  (endoplasmic reticulum membrane)
   Genes: RHTO_01945
   Note: Included by getModelFromHomology

61. PE (1-16:1, 2-18:1) diacylglycerol (1-18:0, 2-16:1) acyltransferase, ER membrane, EC 2.3.1.158
   diglyceride (1-18:0, 2-16:1) + phosphatidylethanolamine (1-16:1, 2-18:1) <-> triglyceride (1-18:0, 2-16:1, 3-18:1) + 1-acylglycerophosphoethanolamine (16:1)  (endoplasmic reticulum membrane)
   Genes: RHTO_01945
   Note: Included by getModelFromHomology

62. PE (1-18:0, 2-18:1) diacylglycerol (1-18:0, 2-16:1) acyltransferase, ER membrane, EC 2.3.1.158
   diglyceride (1-18:0, 2-16:1) + phosphatidylethanolamine (1-18:0, 2-18:1) <-> triglyceride (1-18:0, 2-16:1, 3-18:1) + 1-acylglycerophosphoethanolamine (18:0)  (endoplasmic reticulum membrane)
   Genes: RHTO_01945
   Note: Included by getModelFromHomology

63. PE (1-18:1, 2-18:1) diacylglycerol (1-18:0, 2-16:1) acyltransferase, ER membrane, EC 2.3.1.158
   diglyceride (1-18:0, 2-16:1) + phosphatidylethanolamine (1-18:1, 2-18:1) <-> triglyceride (1-18:0, 2-16:1, 3-18:1) + 1-acylglycerophosphoethanolamine (18:1)  (endoplasmic reticulum membrane)
   Genes: RHTO_01945
   Note: Included by getModelFromHomology

64. PC (1-16:0, 2-18:1) diacylglycerol (1-18:0, 2-16:1) acyltransferase, ER membrane, EC 2.3.1.158
   diglyceride (1-18:0, 2-16:1) + phosphatidylcholine (1-16:0, 2-18:1) <-> triglyceride (1-18:0, 2-16:1, 3-18:1) + 1-acylglycerophosphocholine (16:0)  (endoplasmic reticulum membrane)
   Genes: RHTO_01945
   Note: Included by getModelFromHomology

65. PC (1-16:1, 2-18:1) diacylglycerol (1-18:0, 2-16:1) acyltransferase, ER membrane, EC 2.3.1.158
   diglyceride (1-18:0, 2-16:1) + phosphatidylcholine (1-16:1, 2-18:1) <-> triglyceride (1-18:0, 2-16:1, 3-18:1) + 1-acylglycerophosphocholine (16:1)  (endoplasmic reticulum membrane)
   Genes: RHTO_01945
   Note: Included by getModelFromHomology

66. PC (1-18:0, 2-18:1) diacylglycerol (1-18:0, 2-16:1) acyltransferase, ER membrane, EC 2.3.1.158
   diglyceride (1-18:0, 2-16:1) + phosphatidylcholine (1-18:0, 2-18:1) <-> triglyceride (1-18:0, 2-16:1, 3-18:1) + 1-acylglycerophosphocholine (18:0)  (endoplasmic reticulum membrane)
   Genes: RHTO_01945
   Note: Included by getModelFromHomology

67. PC (1-18:0, 2-16:1) diacylglycerol (1-18:1, 2-16:1) acyltransferase, ER membrane, EC 2.3.1.158
   diglyceride (1-18:1, 2-16:1) + phosphatidylcholine (1-18:0, 2-16:1) <-> triglyceride (1-18:1, 2-16:1, 3-16:1) + 1-acylglycerophosphocholine (18:0)  (endoplasmic reticulum membrane)
   Genes: RHTO_01945
   Note: Included by getModelFromHomology

68. PE (1-16:0, 2-16:1) diacylglycerol (1-18:1, 2-16:1) acyltransferase, ER membrane, EC 2.3.1.158
   diglyceride (1-18:1, 2-16:1) + phosphatidylethanolamine (1-16:0, 2-16:1) <-> triglyceride (1-18:1, 2-16:1, 3-16:1) + 1-acylglycerophosphoethanolamine (16:0)  (endoplasmic reticulum membrane)
   Genes: RHTO_01945
   Note: Included by getModelFromHomology

69. PE (1-16:1, 2-16:1) diacylglycerol (1-18:1, 2-16:1) acyltransferase, ER membrane, EC 2.3.1.158
   diglyceride (1-18:1, 2-16:1) + phosphatidylethanolamine (1-16:1, 2-16:1) <-> triglyceride (1-18:1, 2-16:1, 3-16:1) + 1-acylglycerophosphoethanolamine (16:1)  (endoplasmic reticulum membrane)
   Genes: RHTO_01945
   Note: Included by getModelFromHomology

70. PE (1-18:0, 2-16:1) diacylglycerol (1-18:1, 2-16:1) acyltransferase, ER membrane, EC 2.3.1.158
   diglyceride (1-18:1, 2-16:1) + phosphatidylethanolamine (1-18:0, 2-16:1) <-> triglyceride (1-18:1, 2-16:1, 3-16:1) + 1-acylglycerophosphoethanolamine (18:0)  (endoplasmic reticulum membrane)
   Genes: RHTO_01945
   Note: Included by getModelFromHomology

71. PE (1-18:1, 2-16:1) diacylglycerol (1-18:1, 2-16:1) acyltransferase, ER membrane, EC 2.3.1.158
   diglyceride (1-18:1, 2-16:1) + phosphatidylethanolamine (1-18:1, 2-16:1) <-> triglyceride (1-18:1, 2-16:1, 3-16:1) + 1-acylglycerophosphoethanolamine (18:1)  (endoplasmic reticulum membrane)
   Genes: RHTO_01945
   Note: Included by getModelFromHomology

72. PC (1-16:0, 2-16:1) diacylglycerol (1-18:1, 2-16:1) acyltransferase, ER membrane, EC 2.3.1.158
   diglyceride (1-18:1, 2-16:1) + phosphatidylcholine (1-16:0, 2-16:1) <-> triglyceride (1-18:1, 2-16:1, 3-16:1) + 1-acylglycerophosphocholine (16:0)  (endoplasmic reticulum membrane)
   Genes: RHTO_01945
   Note: Included by getModelFromHomology

73. PC (1-16:1, 2-16:1) diacylglycerol (1-18:1, 2-16:1) acyltransferase, ER membrane, EC 2.3.1.158
   diglyceride (1-18:1, 2-16:1) + phosphatidylcholine (1-16:1, 2-16:1) <-> triglyceride (1-18:1, 2-16:1, 3-16:1) + 1-acylglycerophosphocholine (16:1)  (endoplasmic reticulum membrane)
   Genes: RHTO_01945
   Note: Included by getModelFromHomology

74. PC (1-18:1, 2-16:1) diacylglycerol (1-18:1, 2-16:1) acyltransferase, ER membrane, EC 2.3.1.158
   diglyceride (1-18:1, 2-16:1) + phosphatidylcholine (1-18:1, 2-16:1) <-> triglyceride (1-18:1, 2-16:1, 3-16:1) + 1-acylglycerophosphocholine (18:1)  (endoplasmic reticulum membrane)
   Genes: RHTO_01945
   Note: Included by getModelFromHomology

75. PC (1-18:1, 2-18:1) diacylglycerol (1-18:1, 2-16:1) acyltransferase, ER membrane, EC 2.3.1.158
   diglyceride (1-18:1, 2-16:1) + phosphatidylcholine (1-18:1, 2-18:1) <-> triglyceride (1-18:1, 2-16:1, 3-18:1) + 1-acylglycerophosphocholine (18:1)  (endoplasmic reticulum membrane)
   Genes: RHTO_01945
   Note: Included by getModelFromHomology

76. PE (1-16:0, 2-18:1) diacylglycerol (1-18:1, 2-16:1) acyltransferase, ER membrane, EC 2.3.1.158
   diglyceride (1-18:1, 2-16:1) + phosphatidylethanolamine (1-16:0, 2-18:1) <-> triglyceride (1-18:1, 2-16:1, 3-18:1) + 1-acylglycerophosphoethanolamine (16:0)  (endoplasmic reticulum membrane)
   Genes: RHTO_01945
   Note: Included by getModelFromHomology

77. PE (1-16:1, 2-18:1) diacylglycerol (1-18:1, 2-16:1) acyltransferase, ER membrane, EC 2.3.1.158
   diglyceride (1-18:1, 2-16:1) + phosphatidylethanolamine (1-16:1, 2-18:1) <-> triglyceride (1-18:1, 2-16:1, 3-18:1) + 1-acylglycerophosphoethanolamine (16:1)  (endoplasmic reticulum membrane)
   Genes: RHTO_01945
   Note: Included by getModelFromHomology

78. PE (1-18:0, 2-18:1) diacylglycerol (1-18:1, 2-16:1) acyltransferase, ER membrane, EC 2.3.1.158
   diglyceride (1-18:1, 2-16:1) + phosphatidylethanolamine (1-18:0, 2-18:1) <-> triglyceride (1-18:1, 2-16:1, 3-18:1) + 1-acylglycerophosphoethanolamine (18:0)  (endoplasmic reticulum membrane)
   Genes: RHTO_01945
   Note: Included by getModelFromHomology

79. PE (1-18:1, 2-18:1) diacylglycerol (1-18:1, 2-16:1) acyltransferase, ER membrane, EC 2.3.1.158
   diglyceride (1-18:1, 2-16:1) + phosphatidylethanolamine (1-18:1, 2-18:1) <-> triglyceride (1-18:1, 2-16:1, 3-18:1) + 1-acylglycerophosphoethanolamine (18:1)  (endoplasmic reticulum membrane)
   Genes: RHTO_01945
   Note: Included by getModelFromHomology

80. PC (1-16:0, 2-18:1) diacylglycerol (1-18:1, 2-16:1) acyltransferase, ER membrane, EC 2.3.1.158
   diglyceride (1-18:1, 2-16:1) + phosphatidylcholine (1-16:0, 2-18:1) <-> triglyceride (1-18:1, 2-16:1, 3-18:1) + 1-acylglycerophosphocholine (16:0)  (endoplasmic reticulum membrane)
   Genes: RHTO_01945
   Note: Included by getModelFromHomology

81. PC (1-16:1, 2-18:1) diacylglycerol (1-18:1, 2-16:1) acyltransferase, ER membrane, EC 2.3.1.158
   diglyceride (1-18:1, 2-16:1) + phosphatidylcholine (1-16:1, 2-18:1) <-> triglyceride (1-18:1, 2-16:1, 3-18:1) + 1-acylglycerophosphocholine (16:1)  (endoplasmic reticulum membrane)
   Genes: RHTO_01945
   Note: Included by getModelFromHomology

82. PC (1-18:0, 2-18:1) diacylglycerol (1-18:1, 2-16:1) acyltransferase, ER membrane, EC 2.3.1.158
   diglyceride (1-18:1, 2-16:1) + phosphatidylcholine (1-18:0, 2-18:1) <-> triglyceride (1-18:1, 2-16:1, 3-18:1) + 1-acylglycerophosphocholine (18:0)  (endoplasmic reticulum membrane)
   Genes: RHTO_01945
   Note: Included by getModelFromHomology

83. PC (1-18:0, 2-16:1) diacylglycerol (1-16:0, 2-18:1) acyltransferase, ER membrane, EC 2.3.1.158
   diglyceride (1-16:0, 2-18:1) + phosphatidylcholine (1-18:0, 2-16:1) <-> triglyceride (1-16:0, 2-18:1, 3-16:1) + 1-acylglycerophosphocholine (18:0)  (endoplasmic reticulum membrane)
   Genes: RHTO_01945
   Note: Included by getModelFromHomology

84. PE (1-16:0, 2-16:1) diacylglycerol (1-16:0, 2-18:1) acyltransferase, ER membrane, EC 2.3.1.158
   diglyceride (1-16:0, 2-18:1) + phosphatidylethanolamine (1-16:0, 2-16:1) <-> triglyceride (1-16:0, 2-18:1, 3-16:1) + 1-acylglycerophosphoethanolamine (16:0)  (endoplasmic reticulum membrane)
   Genes: RHTO_01945
   Note: Included by getModelFromHomology

85. PE (1-16:1, 2-16:1) diacylglycerol (1-16:0, 2-18:1) acyltransferase, ER membrane, EC 2.3.1.158
   diglyceride (1-16:0, 2-18:1) + phosphatidylethanolamine (1-16:1, 2-16:1) <-> triglyceride (1-16:0, 2-18:1, 3-16:1) + 1-acylglycerophosphoethanolamine (16:1)  (endoplasmic reticulum membrane)
   Genes: RHTO_01945
   Note: Included by getModelFromHomology

86. PE (1-18:0, 2-16:1) diacylglycerol (1-16:0, 2-18:1) acyltransferase, ER membrane, EC 2.3.1.158
   diglyceride (1-16:0, 2-18:1) + phosphatidylethanolamine (1-18:0, 2-16:1) <-> triglyceride (1-16:0, 2-18:1, 3-16:1) + 1-acylglycerophosphoethanolamine (18:0)  (endoplasmic reticulum membrane)
   Genes: RHTO_01945
   Note: Included by getModelFromHomology

87. PE (1-18:1, 2-16:1) diacylglycerol (1-16:0, 2-18:1) acyltransferase, ER membrane, EC 2.3.1.158
   diglyceride (1-16:0, 2-18:1) + phosphatidylethanolamine (1-18:1, 2-16:1) <-> triglyceride (1-16:0, 2-18:1, 3-16:1) + 1-acylglycerophosphoethanolamine (18:1)  (endoplasmic reticulum membrane)
   Genes: RHTO_01945
   Note: Included by getModelFromHomology

88. PC (1-16:0, 2-16:1) diacylglycerol (1-16:0, 2-18:1) acyltransferase, ER membrane, EC 2.3.1.158
   diglyceride (1-16:0, 2-18:1) + phosphatidylcholine (1-16:0, 2-16:1) <-> triglyceride (1-16:0, 2-18:1, 3-16:1) + 1-acylglycerophosphocholine (16:0)  (endoplasmic reticulum membrane)
   Genes: RHTO_01945
   Note: Included by getModelFromHomology

Subsystem: Glycerolipid metabolism